Organism: Thermoanaerobacter ethanolicus X514
Source: RegPrecise 3
Regulator type: Transcription factor
Regulation mode: repressor (activator)
Size: 8 genes in 1 operons
Method: comparative genomics reconstruction; positions are relative to the first gene's start codon

Regulated operons:
Operon argC-argJ-argB-argD-carA-carB-argG-argH
  Sites: TTGTATAATTATAAAT at -131 (score 5.6); ATGCATAAATATAAAT at -72 (score 5.1)
  argC (Teth514_0657): N-acetyl-gamma-glutamyl-phosphate reductase (EC 1.2.1.38)
  argJ (Teth514_0658): Glutamate N-acetyltransferase (EC 2.3.1.35) / N-acetylglutamate synthase (EC 2.3.1.1)
  argB (Teth514_0659): Acetylglutamate kinase (EC 2.7.2.8)
  argD (Teth514_0660): Acetylornithine aminotransferase (EC 2.6.1.11)
  carA (Teth514_0661): Carbamoyl-phosphate synthase small chain (EC 6.3.5.5)
  carB (Teth514_0662): Carbamoyl-phosphate synthase large chain (EC 6.3.5.5)
  argG (Teth514_0663): Argininosuccinate synthase (EC 6.3.4.5)
  argH (Teth514_0664): Argininosuccinate lyase (EC 4.3.2.1)

Regulon: ArgR regulon
Biological process: Arginine biosynthesis
Effector: Arginine
Regulator family: ArgR
Regulator locus tag: Teth514_1543
Regulog: ArgR - Thermoanaerobacterales
